Disease: Dicarboxylic aminoaciduria
KEGG disease H00911
Category: Inherited metabolic disorder

Dicarboxylic aminoaciduria (DA) is an autosomal recessive disorder characterized by a striking excretion of urinary glutamate and aspartate, resulting from the incomplete reabsorption of anionic amino acids from the glomerular filtrate in the kidney. DA is generally considered to be a benign disorder, but cases with mental retardation have been reported as well. Homozygous loss-of-function mutations in SLC1A1 could be associated with DA.

Genes:
SLC1A1 (solute carrier family 1 member 1)

Pathways:
Protein digestion and absorption (hsa04974)
Synaptic vesicle cycle (hsa04721)
Glutamatergic synapse (hsa04724)

Classification:
Human diseases in ICD-11 classification > 05 Endocrine, nutritional or metabolic diseases > Metabolic disorders > Disorders of metabolite absorption or transport > 5C60  Disorders of amino acid absorption or transport

Cross-references:
ICD-11: 5C60.Y
MeSH: C536171
OMIM: 222730

References:
Bailey CG et al. Loss-of-function mutations in the glutamate transporter SLC1A1 cause human dicarboxylic aminoaciduria. J Clin Invest 121:446-53 (2011) doi:10.1172/JCI44474
Broer S. Amino acid transport across mammalian intestinal and renal epithelia. Physiol Rev 88:249-86 (2008) doi:10.1152/physrev.00018.2006
